Pathway figure: Lactylation‐related mechanisms contributing to metabolic adaptation, DNA repair and therapeutic resistance in ovarian cancer
Paper: Lactate metabolism and lactylation in female reproductive diseases: From metabolic rewiring to biomarkers and translational therapeutics. Jiajun Qiao, et al. Clin Transl Med. 2026 Jun;16(6). PMC13269852, F5
Automatic matches of the figure's words to Homo sapiens gene names (unchecked): RAD51, BRCA2, SIRT4, STIL, ME2, MYC, RAD23A

Caption: Lactylation‐related mechanisms contributing to metabolic adaptation, DNA repair and therapeutic resistance in ovarian cancer. (A) In ovarian cancer cells, hypoxia stabilises HIF‐1α and promotes glycolytic reprogramming, including increased expression of GLUT1/GLUT3 and LDHA. Enhanced glycolysis increases lactate production, while MCT4‐mediated lactate export contributes to extracellular acidification, invasion, immune evasion and poor prognosis. (B) Lactylation is implicated in multiple therapy‐resistance modules. In platinum‐resistant ovarian cancer, GCN5‐mediated H3K9la at the promoters of RAD51 and BRCA2 activates homologous recombination repair, while non‐histone RAD51 K73 lactylation enhances RAD51 function at DNA damage sites, jointly promoting cisplatin resistance. H3K18la is also linked to TRA2A activation, STIL alternative splicing, STIL‐L isoform generation, ferroptosis suppression and cisplatin resistance. In PARP inhibitor‐resistant cells, H4K12la activates a super‐enhancer upstream of RAD23A and recruits MYC, thereby increasing RAD23A expression, enhancing nucleotide excision repair and contributing to niraparib/PARP inhibitor resistance. (C) Under long‐term cisplatin stress and glucose‐limited conditions, ACAT1 binding and ME2 K156 acetylation support glutamine anaplerosis, TCA‐cycle flux, malate‐to‐pyruvate conversion and sustained lactate production. This metabolic compensation may preserve lactate availability for downstream lactylation‐associated DNA repair and platinum resistance, whereas SIRT4 may counteract ME2 acetylation. Notation: Solid arrows denote experimentally supported or established pathways; red upward arrows indicate increased expression, abundance, activity or modification level, whereas blue downward arrows indicate decreased expression, abundance, activity or metabolic flux. Blunt‐ended lines indicate inhibition. Red ‘Kla’ circles indicate lysine lactylation; ‘P’ indicates phosphorylation; ‘Ac’ indicates acetylation. HGSOC, high‐grade serous ovarian carcinoma; GLUT1/3, glucose transporter 1/3; HIF‐1α, hypoxia‐inducible factor 1 alpha; LDHA, lactate dehydrogenase A; MCT4, monocarboxylate transporter 4; GCN5, general control nonderepressible 5/KAT2A; H3K9la, histone H3 lysine 9 lactylation; H3K18la, histone H3 lysine 18 lactylation; H4K12la, histone H4 lysine 12 lactylation; RAD51, RAD51 recombinase; BRCA2, breast cancer gene 2; HR, homologous recombination; TRA2A, transformer‐2 protein homolog alpha; STIL, SCL/TAL1‐interrupting locus; STIL‐L, long STIL isoform; PARP, poly(ADP‐ribose) polymerase; RAD23A, RAD23 homolog A; MYC, MYC proto‐oncogene; NER, nucleotide excision repair; ACAT1, acetyl‐CoA acetyltransferase 1; ME2, malic enzyme 2; K156ac, lysine 156 acetylation; SIRT4, sirtuin 4; α‐KG, α‐ketoglutarate; TCA, tricarboxylic acid
